Ortholog: E3 ubiquitin-protein ligase RNF13
KEGG ortholog K15692
Symbol: RNF13, RZF
EC: 2.3.2.27

## Diseases
  Early infantile epileptic encephalopathy (H00606)

## Functional classification
  KEGG Orthology (KO) > Brite Hierarchies > Protein families: genetic information processing > Ubiquitin system
  Enzymes > 2. Transferases > 2.3  Acyltransferases > 2.3.2  Aminoacyltransferases > 2.3.2.27  RING-type E3 ubiquitin transferase
  Ubiquitin system > Ubiquitin ligases (E3) > Single Ring-finger type E3 > Other single Ring-finger type E3

## Genes in model organisms
  Homo sapiens (human): RNF13
  Mus musculus (house mouse): Rnf13
  Drosophila melanogaster (fruit fly): gzl
  Caenorhabditis elegans (nematode): C18B12.4
  Arabidopsis thaliana (thale cress): AT1G22670, AT1G35625, AT1G35630, AT1G71980, AT4G09560, RMR1
  Rattus norvegicus (rat): Rnf13
  Danio rerio (zebrafish): rnf13
  Oryza sativa japonica (Japanese rice): OsRMR1, OsRMR2

## References
  Jin X et al. RNF13: an emerging RING finger ubiquitin ligase important in cell proliferation. FEBS J 278:78-84 (2011) doi:10.1111/j.1742-4658.2010.07925.x
  Zhang Q et al. RNF13: a novel RING-type ubiquitin ligase over-expressed in pancreatic cancer. Cell Res 19:348-57 (2009) doi:10.1038/cr.2008.285
